Reaction: ATP + L-Aspartate <-> ADP + 4-Phospho-L-aspartate (SABIO-RK)

Arabidopsis thaliana: aspartate kinase (EC 2.7.2.4).
  - ATP + L-Aspartate => 4-Phospho-L-aspartate + ADP; recombinant; pH 8, 37 °C; Vmax 9e-05 mol s^-1 g^-1, Km(ATP) 0.0055 ± 0.0004 M, concentration(L-Aspartate) 0 to 0.05 M, Km(L-Aspartate) 0.0116 ± 0.0006 M, concentration(ATP) 0 to 0.04 M
Arabidopsis thaliana: aspartate kinase (EC 2.7.2.4), AK2 (O23653). Source: Allosteric monofunctional aspartate kinases from Arabidopsis (PMID 17140415).
  - ATP + L-Aspartate => ADP + 4-Phospho-L-aspartate; rate law Random Bi Bi; recombinant; pH 8, 30 °C; kcat 14.5 ± 0.6 s^-1, Km(L-Aspartate) 0.00194 ± 0.000215 M, concentration(unknown compound) 1e-07 M, Km(ATP) 0.00098 ± 7e-05 M
  - ATP + L-Aspartate => 4-Phospho-L-aspartate + ADP; inhibited by Lysine; rate law Sigmoidal inhibition; recombinant; pH 8, 30 °C; concentration(unknown compound) 1e-07 M, S_half(Lysine) 1.25e-05 ± 8e-07 M, concentration(L-Aspartate) 0.001 M, concentration(ATP) 0.002 M, Hill coefficient(Lysine) 1.3 ± 0.1, concentration(Lysine) 0 to 0.0001 M
Arabidopsis thaliana: aspartate kinase (EC 2.7.2.4), AKHSDH2 (O81852). Source: Overproduction, purification, and characterization of recombinant bifunctional threonine-sensitive aspartate kinase-homoserine dehydrogenase from Arabidopsis thaliana (PMID 11812230).
  - L-Aspartate + ATP => 4-Phospho-L-aspartate + ADP; tissue leaf; rate law Hyperbolic; recombinant; pH 8, 37 °C; concentration(L-Aspartate) 0.05 M, Vmax 9e-05 mol s^-1 g^-1, Km(ATP) 0.0055 ± 0.0004 M, kcat 8.4 s^-1, Km(L-Aspartate) 0.0116 ± 0.0006 M, concentration(ATP) 0.04 M
  - L-Aspartate + ATP => ADP + 4-Phospho-L-aspartate; tissue leaf; inhibited by L-Threonine; rate law Hill Cooperativity; recombinant; pH 8, 37 °C; S_half(L-Threonine) 0.0005004 ± 1e-07 M, concentration(ATP) 0.04 M, concentration(L-Aspartate) 0.05 M, Hill coefficient(L-Threonine) 1.95
  - L-Aspartate + ATP => ADP + 4-Phospho-L-aspartate; tissue leaf; inhibited by L-Threonine; rate law Allosteric inhibition; recombinant; pH 8, 37 °C; Vmax 9e-05 mol s^-1 g^-1, concentration(L-Threonine) 0.0005 M, concentration(L-Aspartate) 0 to 0.05 M, concentration(ATP) 0.1 M, Km(L-Aspartate) 0.0264 ± 0.003 M
  - ATP + L-Aspartate => ADP + 4-Phospho-L-aspartate; tissue leaf; inhibited by L-Threonine; rate law Hill Cooperativity; recombinant; pH 8, 37 °C; concentration(L-Aspartate) 0.1 M, S_half(ATP) 0.0129 ± 0.0016 M, concentration(ATP) 0.04 M, Hill coefficient(ATP) 1.4, concentration(L-Threonine) 0.0005 M
Arabidopsis thaliana: aspartate kinase (EC 2.7.2.4), AKHSDH2 (O81852). Source: Mechanism of control of Arabidopsis thaliana aspartate kinase-homoserine dehydrogenase by threonine (PMID 12435751).
  - L-Aspartate + ATP => ADP + 4-Phospho-L-aspartate; inhibited by Threonine; rate law Hill Cooperativity; recombinant; pH 8, 37 °C; concentration(L-Aspartate) 0.05 M, Hill coefficient(Threonine) 1.95 ± 0.08, S_half(Threonine) 0.0005 ± 1e-05 M, concentration(ATP) 0.04 M, concentration(Threonine) 0 to 0.002 M
  - ATP + L-Aspartate => ADP + 4-Phospho-L-aspartate; inhibited by Threonine
  - L-Aspartate + ATP => ADP + 4-Phospho-L-aspartate
  - ATP + L-Aspartate => 4-Phospho-L-aspartate + ADP
Arabidopsis thaliana: aspartate kinase (EC 2.7.2.4), AKHSDH2 (O81852). Source: Identification of six novel allosteric effectors of Arabidopsis thaliana aspartate kinase-homoserine dehydrogenase isoforms. Physiological context sets the specificity (PMID 16216875).
  - ATP + L-Aspartate => 4-Phospho-L-aspartate + ADP; rate law Hill Cooperativity; recombinant; pH 8, 30 °C; S_half(ATP) 0.0022 ± 0.0003 M, concentration(L-Aspartate) 0.05 M, kcat 6.2 ± 0.5 s^-1, concentration(unknown compound) 5e-08 M
  - ATP + L-Aspartate => 4-Phospho-L-aspartate + ADP; activated by Alanine; rate law Hill Cooperativity; recombinant; pH 8, 30 °C; kcat 6.2 ± 0.5 s^-1, S_half(ATP) 0.00042 ± 6e-05 M, concentration(Alanine) 0.01 M, concentration(unknown compound) 5e-08 M, concentration(L-Aspartate) 0.05 M
  - L-Aspartate + ATP => 4-Phospho-L-aspartate + ADP; rate law Michaelis-Menten; recombinant; pH 8, 30 °C; kcat 6.2 ± 0.5 s^-1, Km(L-Aspartate) 0.00615 ± 0.0006 M, concentration(ATP) 0.02 M, concentration(unknown compound) 5e-08 M
  - ATP + L-Aspartate => 4-Phospho-L-aspartate + ADP; activated by Alanine; rate law Michaelis-Menten; recombinant; pH 8, 30 °C; Km(L-Aspartate) 0.0015 ± 0.0004 M, concentration(unknown compound) 5e-08 M, kcat 6.2 ± 0.5 s^-1, concentration(ATP) 0.02 M, concentration(Alanine) 0.01 M
  - L-Aspartate + ATP => 4-Phospho-L-aspartate + ADP; inhibited by Threonine; rate law Sigmoidal inhibition; recombinant; pH 8, 30 °C; S_half(Threonine) 4.9e-05 ± 3e-06 M, concentration(unknown compound) 5e-08 M, concentration(L-Aspartate) 0.001 M, concentration(Threonine) 0 to 0.00025 M, kcat 0.31 ± 0.01 s^-1, Hill coefficient(Threonine) 1.7 ± 0.5, concentration(ATP) 0.002 M
  - L-Aspartate + ATP => 4-Phospho-L-aspartate + ADP; activated by Alanine; rate law Allosteric activation; recombinant; pH 8, 30 °C; concentration(L-Aspartate) 0.001 M, concentration(ATP) 0.002 M, Hill coefficient(Alanine) 1.7 ± 0.22, concentration(unknown compound) 5e-08 M, S_half(Alanine) 0.000362 ± 2.6e-05 M, concentration(Alanine) 0 to 0.0025 M
  - ATP + L-Aspartate => ADP + 4-Phospho-L-aspartate; activated by Cysteine; rate law Allosteric activation; recombinant; pH 8, 30 °C; concentration(ATP) 0.002 M, Hill coefficient(Cysteine) 1.6 ± 0.15, concentration(L-Aspartate) 0.001 M, concentration(unknown compound) 5e-08 M, S_half(Cysteine) 7.9e-05 ± 5e-06 M, concentration(Cysteine) 0 to 0.0025 M
  - ATP + L-Aspartate => 4-Phospho-L-aspartate + ADP; activated by Isoleucine; rate law Allosteric activation; recombinant; pH 8, 30 °C; Hill coefficient(Isoleucine) 1.6 ± 0.1, concentration(ATP) 0.002 M, S_half(Isoleucine) 0.000488 ± 2.6e-05 M, concentration(unknown compound) 5e-08 M, concentration(L-Aspartate) 0.001 M, concentration(Isoleucine) 0 to 0.0025 M
  - ATP + L-Aspartate => 4-Phospho-L-aspartate + ADP; activated by Serine; rate law Allosteric activation; recombinant; pH 8, 30 °C; concentration(unknown compound) 5e-08 M, concentration(Serine) 0 to 0.0025 M, concentration(ATP) 0.002 M, S_half(Serine) 0.000325 ± 6.8e-05 M, concentration(L-Aspartate) 0.001 M, Hill coefficient(Serine) 1.2 ± 0.3
  - L-Aspartate + ATP => 4-Phospho-L-aspartate + ADP; activated by Valine; rate law Allosteric activation; recombinant; pH 8, 30 °C; Hill coefficient(Valine) 1.5 ± 0.15, S_half(Valine) 0.000337 ± 2.4e-05 M, concentration(Valine) 0 to 0.0025 M, concentration(ATP) 0.002 M, concentration(unknown compound) 5e-08 M, concentration(L-Aspartate) 0.001 M
  - L-Aspartate + ATP => ADP + 4-Phospho-L-aspartate; activated by Leucine; rate law Hyperbolic activation; recombinant; pH 8, 30 °C; concentration(ATP) 0.002 M, Km(Leucine) 0.000636 ± 0.00011 M, concentration(Leucine) 0 to 0.0025 M, concentration(L-Aspartate) 0.001 M, concentration(unknown compound) 5e-08 M
  - L-Aspartate + ATP => 4-Phospho-L-aspartate + ADP; activated by Valine, Alanine, Isoleucine, Serine, Cysteine; inhibited by Threonine, Leucine; rate law Hill Cooperativity; recombinant; pH 8, 30 °C; concentration(Leucine) 5.4e-05 M, concentration(Threonine) 0 to 0.000317 M, concentration(Serine) 6.1e-05 M, Hill coefficient(Threonine) 2.14 ± 0.1, concentration(Valine) 9.6e-05 M, concentration(Alanine) 0.000408 M, concentration(Cysteine) 1.5e-05 M, concentration(Isoleucine) 4.8e-05 M, S_half(Threonine) 0.000104 ± 2.5e-06 M, concentration(unknown compound) 5e-08 M
  - L-Aspartate + ATP => ADP + 4-Phospho-L-aspartate; activated by Valine, Serine, Alanine, Cysteine, Isoleucine; inhibited by Leucine, Threonine; rate law Hill Cooperativity; recombinant; pH 8, 30 °C; S_half(Alanine) 0.00225 ± 0.00032 M, concentration(unknown compound) 5e-08 M, concentration(Isoleucine) 4.8e-05 M, concentration(Leucine) 5.4e-05 M, concentration(Threonine) 0.000317 M, concentration(Serine) 6.1e-05 M, concentration(Cysteine) 1.5e-05 M, concentration(Alanine) 0 to 0.000408 M, concentration(Valine) 9.6e-05 M, Hill coefficient(Alanine) 2.15 ± 0.3
Arabidopsis thaliana: aspartate kinase (EC 2.7.2.4), AK1 (Q9LYU8). Source: Allosteric monofunctional aspartate kinases from Arabidopsis (PMID 17140415).
  - L-Aspartate + ATP => ADP + 4-Phospho-L-aspartate; rate law Random Bi Bi; recombinant; pH 8, 30 °C; Km(L-Aspartate) 0.002037 ± 9e-05 M, concentration(unknown compound) 1e-07 M, kcat 23.4 ± 0.5 s^-1, Km(ATP) 0.0017 ± 0.00019 M
  - L-Aspartate + ATP => ADP + 4-Phospho-L-aspartate; inhibited by Lysine; rate law Sigmoidal inhibition; recombinant; pH 8, 30 °C; concentration(L-Aspartate) 0.001 M, concentration(unknown compound) 1e-07 M, S_half(Lysine) 0.00057 ± 1e-05 M, concentration(ATP) 0.002 M, Hill coefficient(Lysine) 2.4 ± 0.1, concentration(Lysine) 0 to 0.002 M
  - L-Aspartate + ATP => ADP + 4-Phospho-L-aspartate; inhibited by Lysine, S-Adenosyl-L-methionine; rate law Sigmoidal inhibition; recombinant; pH 8, 30 °C; concentration(L-Aspartate) 0.001 M, concentration(unknown compound) 1e-07 M, concentration(ATP) 0.002 M, concentration(Lysine) 0 to 0.002 M, concentration(S-Adenosyl-L-methionine) 0.0003 M, S_half(Lysine) 4.5e-06 ± 5e-07 M, Hill coefficient(Lysine) 2 ± 0.3
  - L-Aspartate + ATP => ADP + 4-Phospho-L-aspartate; inhibited by Lysine, S-Adenosyl-L-methionine; rate law Sigmoidal inhibition; recombinant; pH 8, 30 °C; S_half(Lysine) 8.2e-05 ± 2e-06 M, concentration(Lysine) 0 to 0.002 M, concentration(S-Adenosyl-L-methionine) 2e-05 M, Hill coefficient(Lysine) 2.3 ± 0.1, concentration(L-Aspartate) 0.001 M, concentration(ATP) 0.002 M, concentration(unknown compound) 1e-07 M
  - L-Aspartate + ATP => ADP + 4-Phospho-L-aspartate; inhibited by S-Adenosyl-L-methionine, Lysine; rate law Sigmoidal inhibition; recombinant; pH 8, 30 °C; concentration(S-Adenosyl-L-methionine) 0 to 0.0004 M, concentration(Lysine) 1e-05 M, concentration(unknown compound) 1e-07 M, S_half(S-Adenosyl-L-methionine) 0.000131 ± 6e-06 M, Hill coefficient(S-Adenosyl-L-methionine) 1.75 ± 0.1, concentration(L-Aspartate) 0.001 M, concentration(ATP) 0.002 M
  - L-Aspartate + ATP => ADP + 4-Phospho-L-aspartate; inhibited by Lysine, S-Adenosyl-L-methionine; rate law Sigmoidal inhibition; recombinant; pH 8, 30 °C; concentration(unknown compound) 1e-07 M, concentration(S-Adenosyl-L-methionine) 0 to 0.0001 M, Hill coefficient(S-Adenosyl-L-methionine) 2 ± 0.05, concentration(L-Aspartate) 0.001 M, S_half(S-Adenosyl-L-methionine) 1.5e-05 ± 3e-07 M, concentration(ATP) 0.002 M, concentration(Lysine) 0.0001 M
Arabidopsis thaliana: aspartate kinase (EC 2.7.2.4), AK3 (Q9S702). Source: Allosteric monofunctional aspartate kinases from Arabidopsis (PMID 17140415).
  - ATP + L-Aspartate => ADP + 4-Phospho-L-aspartate; rate law Random Bi Bi; recombinant; pH 8, 30 °C; Km(L-Aspartate) 0.001095 ± 4.5e-05 M, Km(ATP) 0.00056 ± 4e-05 M, concentration(unknown compound) 1e-07 M, kcat 8.4 ± 0.1 s^-1
  - L-Aspartate + ATP => ADP + 4-Phospho-L-aspartate; inhibited by Lysine; rate law Sigmoidal inhibition; recombinant; pH 8, 30 °C; concentration(L-Aspartate) 0.001 M, concentration(unknown compound) 1e-07 M, concentration(Lysine) 0 to 5e-05 M, Hill coefficient(Lysine) 2.6 ± 0.2, concentration(ATP) 0.002 M, S_half(Lysine) 7.4e-06 ± 2e-07 M
Arabidopsis thaliana: aspartate kinase (EC 2.7.2.4), AKHSDH1 (Q9SA18). Source: Identification of six novel allosteric effectors of Arabidopsis thaliana aspartate kinase-homoserine dehydrogenase isoforms. Physiological context sets the specificity (PMID 16216875).
  - ATP + L-Aspartate => 4-Phospho-L-aspartate + ADP; rate law Michaelis-Menten; recombinant; pH 8, 30 °C; kcat 5 ± 0.5 s^-1, Km(ATP) 0.0065 ± 0.001 M, concentration(unknown compound) 5e-08 M, concentration(L-Aspartate) 0.05 M
  - L-Aspartate + ATP => 4-Phospho-L-aspartate + ADP; activated by Alanine; rate law Hill Cooperativity; recombinant; pH 8, 30 °C; concentration(unknown compound) 5e-08 M, S_half(ATP) 0.00048 ± 2e-05 M, concentration(Alanine) 0.01 M, concentration(L-Aspartate) 0.05 M, kcat 5 ± 0.5 s^-1
  - ATP + L-Aspartate => ADP + 4-Phospho-L-aspartate; rate law Michaelis-Menten; recombinant; pH 8, 30 °C; concentration(ATP) 0.02 M, kcat 5 ± 0.5 s^-1, Km(L-Aspartate) 0.0026 ± 0.0003 M, concentration(unknown compound) 5e-08 M
  - ATP + L-Aspartate => 4-Phospho-L-aspartate + ADP; activated by Alanine; rate law Michaelis-Menten; recombinant; pH 8, 30 °C; concentration(ATP) 0.02 M, Km(L-Aspartate) 0.0023 ± 0.0001 M, concentration(Alanine) 0.01 M, concentration(unknown compound) 5e-08 M, kcat 5 ± 0.5 s^-1
  - ATP + L-Aspartate => ADP + 4-Phospho-L-aspartate; inhibited by Threonine; rate law Sigmoidal inhibition; recombinant; pH 8, 30 °C; concentration(ATP) 0.002 M, kcat 0.23 ± 0.01 s^-1, S_half(Threonine) 9.1e-05 ± 3e-06 M, concentration(unknown compound) 5e-08 M, concentration(Threonine) 0 to 0.0005 M, concentration(L-Aspartate) 0.001 M, Hill coefficient(Threonine) 3.7 ± 0.5
  - L-Aspartate + ATP => 4-Phospho-L-aspartate + ADP; inhibited by Leucine; rate law Sigmoidal inhibition; recombinant; pH 8, 30 °C; concentration(unknown compound) 5e-08 M, concentration(Leucine) 0 to 0.0025 M, Hill coefficient(Leucine) 1.5 ± 0.1, concentration(L-Aspartate) 0.001 M, concentration(ATP) 0.002 M, S_half(Leucine) 0.0011 ± 5e-05 M
  - L-Aspartate + ATP => 4-Phospho-L-aspartate + ADP; activated by Alanine; rate law Hyperbolic activation; recombinant; pH 8, 30 °C; concentration(Alanine) 0 to 0.0025 M, concentration(L-Aspartate) 0.001 M, Km(Alanine) 0.001075 ± 0.000321 M, concentration(unknown compound) 5e-08 M, concentration(ATP) 0.002 M
  - ATP + L-Aspartate => 4-Phospho-L-aspartate + ADP; activated by Cysteine; rate law Hyperbolic activation; recombinant; pH 8, 30 °C; Km(Cysteine) 0.00034 ± 7.6e-05 M, concentration(unknown compound) 5e-08 M, concentration(Cysteine) 0 to 0.0025 M, concentration(ATP) 0.002 M, concentration(L-Aspartate) 0.001 M
  - L-Aspartate + ATP => ADP + 4-Phospho-L-aspartate; activated by Isoleucine; rate law Hyperbolic activation; recombinant; pH 8, 30 °C; concentration(Isoleucine) 0 to 0.0025 M, Km(Isoleucine) 0.004 ± 0.0014 M, concentration(unknown compound) 5e-08 M, concentration(L-Aspartate) 0.001 M, concentration(ATP) 0.002 M
  - ATP + L-Aspartate => ADP + 4-Phospho-L-aspartate; activated by Serine; rate law Hyperbolic activation; recombinant; pH 8, 30 °C; Km(Serine) 0.00125 ± 0.00034 M, concentration(ATP) 0.002 M, concentration(unknown compound) 5e-08 M, concentration(L-Aspartate) 0.001 M, concentration(Serine) 0 to 0.0025 M
  - L-Aspartate + ATP => ADP + 4-Phospho-L-aspartate; activated by Valine; rate law Hyperbolic activation; recombinant; pH 8, 30 °C; concentration(ATP) 0.002 M, concentration(unknown compound) 5e-08 M, Km(Valine) 0.0018 ± 0.00052 M, concentration(L-Aspartate) 0.001 M, concentration(Valine) 0 to 0.0025 M
  - ATP + L-Aspartate => ADP + 4-Phospho-L-aspartate; activated by Cysteine, Valine, Alanine, Isoleucine, Serine; inhibited by Leucine, Threonine; rate law Hill Cooperativity; recombinant; pH 8, 30 °C; concentration(Isoleucine) 4.8e-05 M, concentration(Cysteine) 1.5e-05 M, concentration(Threonine) 0.000317 M, concentration(unknown compound) 5e-08 M, Hill coefficient(Alanine) 2.4 ± 0.2, concentration(Valine) 9.6e-05 M, concentration(Leucine) 5.4e-05 M, concentration(Serine) 6.1e-05 M, S_half(Alanine) 0.0034 ± 0.0002 M, concentration(Alanine) 0 to 0.000408 M
  - ATP + L-Aspartate => 4-Phospho-L-aspartate + ADP; activated by Valine, Isoleucine, Cysteine, Alanine, Serine; inhibited by Leucine, Threonine; rate law Hill Cooperativity; recombinant; pH 8, 30 °C; concentration(Threonine) 0 to 0.000317 M, concentration(unknown compound) 5e-08 M, concentration(Isoleucine) 4.8e-05 M, concentration(Serine) 6.1e-05 M, concentration(Leucine) 5.4e-05 M, S_half(Threonine) 0.000114 ± 3e-06 M, concentration(Valine) 9.6e-05 M, concentration(Cysteine) 1.5e-05 M, concentration(Alanine) 0.000408 M, Hill coefficient(Threonine) 2.4 ± 0.1
Daucus carota: aspartate kinase (EC 2.7.2.4), P37142. Source: Bifunctional protein in carrot contains both aspartokinase and homoserine dehydrogenase activities (PMID 16668550).
  - L-Aspartate + ATP => 4-Phospho-L-aspartate + ADP; tissue cell suspension culture; pH 8, 37 °C; concentration(ATP) 0.04 M, concentration(L-Aspartate) 0 to 0.05 M, Km(L-Aspartate) 0.001 M
  - ATP + L-Aspartate => ADP + 4-Phospho-L-aspartate; tissue cell suspension culture; pH 8, 37 °C; Km(L-Aspartate) 0.009 M, concentration(L-Aspartate) 0 to 0.05 M, concentration(ATP) 0.04 M
Escherichia coli: aspartate kinase (EC 2.7.2.4).
  - L-Aspartate + ATP => 4-Phospho-L-aspartate + ADP; recombinant; pH 7.5, 37 °C; kcat/Km(L-Aspartate) 1678 ± 70 M^-1 s^-1, concentration(ATP) 0.002 M, kcat 13.2 ± 0.4 s^-1, Km(L-Aspartate) 0.0079 ± 0.00024 M
Escherichia coli: aspartate kinase (EC 2.7.2.4). Source: Production and characterization of bifunctional enzymes. Domain swapping to produce new bifunctional enzymes in the aspartate pathway (PMID 11888289).
  - ATP + L-Aspartate => ADP + 4-Phospho-L-aspartate; kcat/Km(L-Aspartate) 1.4e+04 M^-1 s^-1, Km(L-Aspartate) 0.00047 ± 9e-05 M, kcat 6.3 ± 0.6 s^-1
  - ATP + L-Aspartate => 4-Phospho-L-aspartate + ADP; kcat 1.35 ± 0.03 s^-1, kcat/Km(L-Aspartate) 2300 M^-1 s^-1, Km(L-Aspartate) 0.00059 ± 2e-05 M
  - L-Aspartate + ATP => 4-Phospho-L-aspartate + ADP; inhibited by L-Lysine; Ki(L-Lysine) 0.00078 ± 9e-05 M, Km(L-Aspartate) 0.00051 ± 1e-05 M, kcat 0.16 ± 0.02 s^-1, kcat/Km(L-Aspartate) 310 M^-1 s^-1
Escherichia coli: aspartate kinase (EC 2.7.2.4), thrA (P00561). Source: Production and characterization of bifunctional enzymes. Domain swapping to produce new bifunctional enzymes in the aspartate pathway (PMID 11888289).
  - L-Aspartate + ATP => ADP + 4-Phospho-L-aspartate; inhibited by L-Threonine; kcat/Km(L-Aspartate) 630 M^-1 s^-1, kcat 0.39 ± 0.02 s^-1, Km(L-Aspartate) 0.00063 ± 8e-05 M, Ki(L-Threonine) 0.00033 ± 4e-05 M
Escherichia coli: aspartate kinase (EC 2.7.2.4), lysC (P08660). Source: Production and characterization of bifunctional enzymes. Domain swapping to produce new bifunctional enzymes in the aspartate pathway (PMID 11888289).
  - ATP + L-Aspartate => ADP + 4-Phospho-L-aspartate; inhibited by L-Lysine; Ki(L-Lysine) 0.0005 ± 2e-05 M, kcat/Km(L-Aspartate) 1.9e+05 M^-1 s^-1, Km(L-Aspartate) 0.00051 ± 2e-05 M, kcat 98 ± 1.1 s^-1
Escherichia coli: aspartate kinase (EC 2.7.2.4), lysC (P08660). Source: Site-directed mutagenesis of Escherichia coli acetylglutamate kinase and aspartokinase III probes the catalytic and substrate-binding mechanisms of these amino acid kinase family enzymes and allows three-dimensional modelling of aspartokinase (PMID 14623187).
  - ATP + L-Aspartate => ADP + 4-Phospho-L-aspartate; rate law Michaelis-Menten; recombinant; pH 7.2, 25 °C; Km(L-Aspartate) 0.00069 M, Vmax 0.0007 katal g^-1, concentration(L-Aspartate) 0 to 0.1 M, concentration(ATP) 0.016 M
  - ATP + L-Aspartate => 4-Phospho-L-aspartate + ADP
  - L-Aspartate + ATP => 4-Phospho-L-aspartate + ADP
  - L-Aspartate + ATP => ADP + 4-Phospho-L-aspartate
  - L-Aspartate + ATP => ADP + 4-Phospho-L-aspartate; rate law Substrate inhibition; recombinant; pH 7.2, 25 °C; Km(ATP) 0.0002 M, concentration(ATP) 0 to 0.02 M, Ki(ATP) 0.049 M, concentration(L-Aspartate) 0.2 M, Vmax 0.0009667 katal g^-1
  - ATP + L-Aspartate => ADP + 4-Phospho-L-aspartate
  - L-Aspartate + ATP => ADP + 4-Phospho-L-aspartate; inhibited by Lysine; rate law Feed-back inhibition; recombinant; pH 7.2, 25 °C; concentration(L-Aspartate) 0.2 M, Hill coefficient(Lysine) 1.9, concentration(Lysine) 0 to 0.003 M, IC50(Lysine) 0.00027 M, Vmax 0.0007 katal g^-1, concentration(ATP) 0.016 M
  - ATP + L-Aspartate => ADP + 4-Phospho-L-aspartate; inhibited by Lysine
  - L-Aspartate + ATP => ADP + 4-Phospho-L-aspartate; inhibited by Lysine
Escherichia coli: aspartate kinase (EC 2.7.2.4), lysC (P08660). Source: A generic HTS assay for kinase screening: Validation for the isolation of an engineered malate kinase (PMID 29462203).
  - L-Aspartate + ATP => ADP + 4-Phospho-L-aspartate; rate law Substrate inhibition; recombinant; pH 7.5, 30 °C; Km(ATP) 0.0003063 M, Ki(ATP) 0.0225 M, concentration(ATP) 8e-05 to 0.02 M, concentration(L-Aspartate) 0.05 M
Pseudomonas stutzeri: aspartate kinase (EC 2.7.2.4), ask (A4VFY3). Source: A specialized aspartokinase enhances the biosynthesis of the osmoprotectants ectoine and hydroxyectoine in Pseudomonas stutzeri A1501 (PMID 21725014).
  - ATP + L-Aspartate => ADP + 4-Phospho-L-aspartate; recombinant; pH 8, 30 °C; concentration(L-Aspartate) 0.1 M, Km(ATP) 0.0013 ± 0.0001 M, concentration(unknown compound) 0.01 mg/ml, Vmax 0.0001133 ± 3.333e-06 katal g^-1, concentration(ATP) 0 to 0.02 M
  - ATP + L-Aspartate => 4-Phospho-L-aspartate + ADP; recombinant; pH 8, 30 °C; Km(L-Aspartate) 0.0297 ± 0.0025 M, concentration(ATP) 0.02 M, concentration(L-Aspartate) 0 to 0.1 M, concentration(unknown compound) 0.01 mg/ml, Vmax 0.000115 ± 3.333e-06 katal g^-1
  - ATP + L-Aspartate => ADP + 4-Phospho-L-aspartate; inhibited by L-Threonine
  - L-Aspartate + ATP => 4-Phospho-L-aspartate + ADP; inhibited by L-Threonine, NaCl
  - ATP + L-Aspartate => ADP + 4-Phospho-L-aspartate; inhibited by L-Threonine, KCl
Pseudomonas stutzeri: aspartate kinase (EC 2.7.2.4), lysC (A4VJB4). Source: A specialized aspartokinase enhances the biosynthesis of the osmoprotectants ectoine and hydroxyectoine in Pseudomonas stutzeri A1501 (PMID 21725014).
  - ATP + L-Aspartate => ADP + 4-Phospho-L-aspartate; recombinant; pH 8, 30 °C; concentration(ATP) 0.02 M, Km(L-Aspartate) 0.0216 ± 0.0026 M, concentration(L-Aspartate) 0 to 0.1 M, Vmax 8.5e-05 ± 1.667e-06 katal g^-1, concentration(unknown compound) 0.01 mg/ml
  - ATP + L-Aspartate => ADP + 4-Phospho-L-aspartate; recombinant; pH 8, 30 °C; concentration(unknown compound) 0.01 mg/ml, concentration(ATP) 0 to 0.02 M, Km(ATP) 0.0038 ± 0.0004 M, concentration(L-Aspartate) 0.1 M, Vmax 9.834e-05 ± 3.333e-06 katal g^-1
  - ATP + L-Aspartate => 4-Phospho-L-aspartate + ADP; inhibited by L-Threonine
  - L-Aspartate + ATP => ADP + 4-Phospho-L-aspartate; inhibited by L-Threonine, L-Lysine
  - L-Aspartate + ATP => ADP + 4-Phospho-L-aspartate; inhibited by L-Threonine, NaCl
  - ATP + L-Aspartate => ADP + 4-Phospho-L-aspartate; inhibited by L-Threonine, KCl
Saccharomyces cerevisiae: aspartate kinase (EC 2.7.2.4), HOM3 (P10869). Source: Functionally important amino acids in Saccharomyces cerevisiae aspartate kinase (PMID 14623312).
  - L-Aspartate + ATP => 4-Phospho-L-aspartate + ADP; rate law Michaelis-Menten; recombinant; pH 7.5, 30 °C; concentration(ATP) 0.007 M, concentration(L-Aspartate) 0.0005 to 0.03 M, kcat/Km(L-Aspartate) 1.02e+04 M^-1 s^-1, concentration(unknown compound) 0.002 mg/ml, Km(L-Aspartate) 0.00459 ± 0.000514 M, kcat 46.6 ± 1.54 s^-1
  - L-Aspartate + ATP => ADP + 4-Phospho-L-aspartate
  - ATP + L-Aspartate => ADP + 4-Phospho-L-aspartate
  - L-Aspartate + ATP => 4-Phospho-L-aspartate + ADP
  - ATP + L-Aspartate => ADP + 4-Phospho-L-aspartate; rate law Michaelis-Menten; recombinant; pH 7.5, 30 °C; concentration(ATP) 0.0004 to 0.007 M, kcat 469.3 ± 1.39 s^-1, Km(ATP) 0.00074 ± 5e-05 M, concentration(L-Aspartate) 0.03 M, concentration(unknown compound) 0.002 mg/ml, kcat/Km(ATP) 6.66e+04 M^-1 s^-1
  - ATP + L-Aspartate => 4-Phospho-L-aspartate + ADP
  - ATP + L-Aspartate => ADP + 4-Phospho-L-aspartate; inhibited by L-Threonine
  - L-Aspartate + ATP => 4-Phospho-L-aspartate + ADP; inhibited by L-Threonine
  - L-Aspartate + ATP => ADP + 4-Phospho-L-aspartate; inhibited by L-Threonine
  - ATP + L-Aspartate => 4-Phospho-L-aspartate + ADP; inhibited by L-Threonine
  - ATP + L-Aspartate => 4-Phospho-L-aspartate + ADP; inhibited by L-Threonine; rate law Mixed inhibition; recombinant; pH 7.5, 30 °C; concentration(ATP) 0.007 M, concentration(L-Aspartate) 0.0005 to 0.03 M, kcat 46.6 ± 1.54 s^-1, Ki(L-Threonine) 0.0076 ± 0.002 M, Km(L-Aspartate) 0.00459 ± 0.000514 M, Ki(L-Threonine) 0.0019 ± 0.00037 M, concentration(unknown compound) 0.002 mg/ml, concentration(L-Threonine) 5e-05 to 0.15 M
  - L-Aspartate + ATP => 4-Phospho-L-aspartate + ADP; inhibited by L-Threonine; rate law Mixed inhibition; recombinant; pH 7.5, 30 °C; concentration(L-Aspartate) 0.03 M, Km(ATP) 0.00074 ± 0.0005 M, concentration(L-Threonine) 5e-05 to 0.15 M, kcat 49.3 ± 1.39 s^-1, Ki(L-Threonine) 0.0067 ± 0.0014 M, concentration(ATP) 0.0004 to 0.007 M, concentration(unknown compound) 0.002 mg/ml, Ki(L-Threonine) 0.0034 ± 0.00078 M
Streptococcus mutans: aspartate kinase (EC 2.7.2.4). Source: Aspartokinase of Streptococcus mutans: purification, properties, and regulation (PMID 26656).
  - L-Aspartate + ATP => ADP + 4-Phospho-L-aspartate; rate law Michaelis-Menten; recombinant; pH 8.1, 29 °C; concentration(ATP) 0.0207 M, Km(L-Aspartate) 0.0055 M, Vmax 0.00595 mol s^-1 g^-1, concentration(L-Aspartate) 0 to 0.02 M
  - ATP + L-Aspartate => 4-Phospho-L-aspartate + ADP; rate law Michaelis-Menten; recombinant; pH 8.1, 29 °C; concentration(L-Aspartate) 0.02 M, concentration(ATP) 0 to 0.0207 M, Km(ATP) 0.0055 M, Vmax 0.0062 mol s^-1 g^-1
  - L-Aspartate + ATP => ADP + 4-Phospho-L-aspartate; inhibited by L-Threonine, L-Lysine; rate law Inhibition; recombinant; pH 8.1, 29 °C; Ki(L-Lysine) 0.01 to 0.011 M, concentration(L-Lysine) 0.01 M, concentration(L-Threonine) 0.01 M
Thermus thermophilus: aspartate kinase (EC 2.7.2.4), ask (P61489). Source: Kinetic and mutation analyses of aspartate kinase from Thermus flavus (PMID 16232547).
  - ATP + L-Aspartate => ADP + 4-Phospho-L-aspartate; recombinant; pH 7.5, 60 °C; kcat 25 ± 3.333 s^-1, Km(ATP) 0.00027 ± 8e-05 M, concentration(L-Aspartate) 0 to 0.005 M, Km(L-Aspartate) 0.0005 ± 0.00012 M, concentration(ATP) 0 to 0.01 M
  - L-Aspartate + ATP => ADP + 4-Phospho-L-aspartate
  - ATP + L-Aspartate => ADP + 4-Phospho-L-aspartate
  - L-Aspartate + ATP => 4-Phospho-L-aspartate + ADP
  - ATP + L-Aspartate => 4-Phospho-L-aspartate + ADP